Decreased, GnRH cfos activity
Key event 529, AOP-Wiki

Level of organisation: Molecular
Cell type: gonadtroph
Component: process signaling (GO:0023052), object proto-oncogene c-Fos (mouse) (PR:P01101), action decreased

Part of:
- Xenobiotic Inhibition of Dopamine-beta-Hydroxylase and subsequent reduced fecundity (AOP 73, as key event)
- Alpha-noradrenergic antagonism leads to reduced fecundity via delayed ovulation (AOP 126, as key event)